Organism: Bartonella tribocorum (strain DSM 28219 / CCUG 45778 / CIP 105476 / IBS 506)

Member: Lipoprotein signal peptidase, gene lspA (BT_0010), UniProt A9IL10, EC 3.4.23.36
  Release of signal peptides from bacterial membrane prolipoproteins. Hydrolyzes -Xaa-Yaa-Zaa-|-(S,diacylglyceryl)Cys-, in which Xaa is hydrophobic (preferably Leu), and Yaa (Ala or Ser) and Zaa (Gly or Ala) have small, neutral side chains.
  Location: Cell inner membrane; Multi-pass membrane protein
  Function: This protein specifically catalyzes the removal of signal peptides from prolipoproteins.
  Evidence for the pathway: by sequence model

Pathway: lipoprotein biosynthesis (signal peptide cleavage) (protein modification) in Bartonella tribocorum (strain DSM 28219 / CCUG 45778 / CIP 105476 / IBS 506).
